Curated chemical-gene interactions, Comparative Toxicogenomics Database
Organism: Mus musculus

The compound results in decreased secretion of protein:
- Tnf (PMID 12628509)

Interactions in context:
- the compound inhibits the reaction [Morphine results in increased expression of AIF1 protein] (PMID 37394652)
- TLR2 protein inhibits the reaction [the compound inhibits the reaction [Morphine results in increased expression of AIF1 protein]] (PMID 37394652)
- Tunicamycin inhibits the reaction [the compound inhibits the reaction [Morphine results in increased expression of AIF1 protein]] (PMID 37394652)
- the compound inhibits the reaction [Morphine results in increased expression of ATF4 protein] (PMID 37394652)
- TLR2 protein inhibits the reaction [the compound inhibits the reaction [Morphine results in increased expression of ATF4 protein]] (PMID 37394652)
- the compound inhibits the reaction [Morphine results in increased cleavage of CASP3 protein] (PMID 37394652)
- TLR2 protein inhibits the reaction [the compound inhibits the reaction [Morphine results in increased cleavage of CASP3 protein]] (PMID 37394652)
- Tunicamycin inhibits the reaction [the compound inhibits the reaction [Morphine results in increased cleavage of CASP3 protein]] (PMID 37394652)
- the compound inhibits the reaction [TNFSF11 protein results in decreased expression of CAT mRNA] (PMID 35307913)
- the compound inhibits the reaction [Morphine results in increased expression of DDIT3 protein] (PMID 37394652)
- TLR2 protein inhibits the reaction [the compound inhibits the reaction [Morphine results in increased expression of DDIT3 protein]] (PMID 37394652)
- the compound inhibits the reaction [Morphine results in increased phosphorylation of EIF2AK3 protein] (PMID 37394652)
- TLR2 protein inhibits the reaction [the compound inhibits the reaction [Morphine results in increased phosphorylation of EIF2AK3 protein]] (PMID 37394652)
- the compound inhibits the reaction [TNFSF11 protein results in increased expression of FOS mRNA] (PMID 35307913)
- the compound inhibits the reaction [TNFSF11 protein results in increased expression of FOS protein] (PMID 35307913)
- [the compound co-treated with TNFSF11 protein] results in increased expression of GSR mRNA (PMID 35307913)
- the compound inhibits the reaction [TNFSF11 protein results in decreased expression of HMOX1 protein] (PMID 35307913)
- tin protoporphyrin IX inhibits the reaction [the compound inhibits the reaction [TNFSF11 protein results in decreased expression of HMOX1 protein]] (PMID 35307913)
- the compound inhibits the reaction [Morphine results in increased expression of HSPA5 protein] (PMID 37394652)
- TLR2 protein inhibits the reaction [the compound inhibits the reaction [Morphine results in increased expression of HSPA5 protein]] (PMID 37394652)
- the compound inhibits the reaction [Morphine results in increased expression of IL1B protein] (PMID 37394652)
- TLR2 protein inhibits the reaction [the compound inhibits the reaction [Morphine results in increased expression of IL1B protein]] (PMID 37394652)
- Tunicamycin inhibits the reaction [the compound inhibits the reaction [Morphine results in increased expression of IL1B protein]] (PMID 37394652)
- the compound inhibits the reaction [Morphine results in increased expression of IL6 protein] (PMID 37394652)
- TLR2 protein inhibits the reaction [the compound inhibits the reaction [Morphine results in increased expression of IL6 protein]] (PMID 37394652)
- Tunicamycin inhibits the reaction [the compound inhibits the reaction [Morphine results in increased expression of IL6 protein]] (PMID 37394652)
- the compound inhibits the reaction [TNFSF11 protein results in increased expression of NFATC1 mRNA] (PMID 35307913)
- the compound inhibits the reaction [TNFSF11 protein results in increased expression of NFATC1 protein] (PMID 35307913)
- the compound inhibits the reaction [TNFSF11 protein results in decreased expression of NFE2L2 mRNA] (PMID 35307913)
- the compound inhibits the reaction [Morphine results in increased expression of NLRP3 protein] (PMID 37394652)
- TLR2 protein inhibits the reaction [the compound inhibits the reaction [Morphine results in increased expression of NLRP3 protein]] (PMID 37394652)
- Tunicamycin inhibits the reaction [the compound inhibits the reaction [Morphine results in increased expression of NLRP3 protein]] (PMID 37394652)
- the compound inhibits the reaction [Morphine results in increased expression of NOS2 protein] (PMID 37394652)
- TLR2 protein inhibits the reaction [the compound inhibits the reaction [Morphine results in increased expression of NOS2 protein]] (PMID 37394652)
- Tunicamycin inhibits the reaction [the compound inhibits the reaction [Morphine results in increased expression of NOS2 protein]] (PMID 37394652)
- the compound inhibits the reaction [Morphine results in increased expression of PTGS2 protein] (PMID 37394652)
- TLR2 protein inhibits the reaction [the compound inhibits the reaction [Morphine results in increased expression of PTGS2 protein]] (PMID 37394652)
- Tunicamycin inhibits the reaction [the compound inhibits the reaction [Morphine results in increased expression of PTGS2 protein]] (PMID 37394652)
- the compound inhibits the reaction [Morphine results in increased expression of PYCARD protein] (PMID 37394652)
- TLR2 protein inhibits the reaction [the compound inhibits the reaction [Morphine results in increased expression of PYCARD protein]] (PMID 37394652)
- Tunicamycin inhibits the reaction [the compound inhibits the reaction [Morphine results in increased expression of PYCARD protein]] (PMID 37394652)
- the compound inhibits the reaction [Morphine results in increased expression of TLR2 mRNA] (PMID 37394652)
- the compound inhibits the reaction [Morphine results in increased expression of TLR2 protein] (PMID 37394652)
- TLR2 protein inhibits the reaction [the compound inhibits the reaction [Morphine results in increased expression of TNF protein]] (PMID 37394652)
- the compound inhibits the reaction [Morphine results in increased expression of TNF protein] (PMID 37394652)
- Tunicamycin inhibits the reaction [the compound inhibits the reaction [Morphine results in increased expression of TNF protein]] (PMID 37394652)

Effects on cell and tissue processes:
- the compound inhibits the reaction [TNFSF11 protein results in increased bone resorption], in Bone Marrow Cells, Osteoclasts, Cells, Cultured (PMID 35307913)
- the compound inhibits the reaction [[Morphine results in increased expression of IL1B protein] which results in increased inflammatory response], in Microglia, Cell Line, Transformed (PMID 37394652)
- the compound inhibits the reaction [[Morphine results in increased expression of IL6 protein] which results in increased inflammatory response], in Microglia, Cell Line, Transformed (PMID 37394652)
- the compound inhibits the reaction [[Morphine results in increased expression of TNF protein] which results in increased inflammatory response], in Microglia, Cell Line, Transformed (PMID 37394652)
- the compound inhibits the reaction [[Morphine results in increased expression of AIF1 protein] which results in increased microglial cell activation], in Microglia, Cell Line, Transformed (PMID 37394652)
- the compound promotes the reaction [TNFSF11 protein results in increased osteoclast differentiation], in Bone Marrow Cells, Macrophages, Cells, Cultured (PMID 35307913)
- the compound inhibits the reaction [[TNFSF11 protein affects reactive oxygen species metabolic process] which results in increased abundance of Reactive Oxygen Species], in Bone Marrow Cells, Osteoclasts, Cells, Cultured, Intracellular Space (PMID 35307913)

Compound: corilagin (MeSH C049096)
